Type: chemical
Organism: Homo sapiens

Targets:
[this chemical] down-regulates ANPEP by chemical inhibition. Other
[this chemical] down-regulates LAP3 by chemical inhibition. Other

Regulator: Tosedostat
Identifier: CID:15547703